RHEA:47108: cholate + taurine = taurocholate + H2O

Left side:
- cholate: CHEBI:29747; formula C24H39O5, charge -1; SMILES C[C@H](CCC(=O)[O-])[C@H]1CC[C@H]2[C@@H]3[C@H](O)C[C@@H]4C[C@H](O)CC[C@]4(C)[C@H]3C[C@H](O)[C@]12C
- taurine [taurine zwitterion]: CHEBI:507393; formula C2H7NO3S, charge 0; SMILES [NH3+]CCS(=O)(=O)[O-]
Right side:
- taurocholate: CHEBI:36257; formula C26H44NO7S, charge -1; SMILES C[C@H](CCC(=O)NCCS(=O)(=O)[O-])[C@H]1CC[C@H]2[C@@H]3[C@H](O)C[C@@H]4C[C@H](O)CC[C@]4(C)[C@H]3C[C@H](O)[C@]12C
- H2O [water]: CHEBI:15377; formula H2O, charge 0; SMILES O
Reaction SMILES (left to right): [H][C@@]12C[C@H](O)CC[C@]1(C)[C@@]1([H])C[C@H](O)[C@@]3(C)[C@@]([H])(CC[C@]3([H])[C@H](C)CCC(=O)[O-])[C@]1([H])[C@H](O)C2.[NH3+]CCS(=O)(=O)[O-]>>[H][C@@]12C[C@H](O)CC[C@]1(C)[C@@]1([H])C[C@H](O)[C@@]3(C)[C@@]([H])(CC[C@]3([H])[C@H](C)CCC(=O)NCCS(=O)(=O)[O-])[C@]1([H])[C@H](O)C2.[H]O[H]
Status: approved, chemically balanced.

Enzymes curated in Swiss-Prot (7 proteins, 7 organisms):
- Bifidobacterium longum: bsh, Bile salt hydrolase/transferase (Q9KK62; physiological direction right-to-left; experimental; PMID:10831430, PMID:16905539)
- Bifidobacterium longum subsp. longum (strain ATCC 15707 / DSM 20219 / JCM 1217 / NCTC 11818 / E194b): bsh, Bile salt hydrolase/transferase (P0DXD2; physiological direction right-to-left; experimental; PMID:38326609)
- Clostridium perfringens (strain 13 / Type A): cbh, Bile salt hydrolase/transferase (P54965; physiological direction right-to-left; experimental; PMID:38326608, PMID:7618863)
- Lactiplantibacillus plantarum (strain ATCC BAA-793 / NCIMB 8826 / WCFS1) (Lactobacillus plantarum): cbh, Bile salt hydrolase/transferase (Q06115; physiological direction right-to-left; experimental; PMID:1476424)
- Lactobacillus acidophilus: bsh, Conjugated bile acid hydrolase (A5HKP3; physiological direction right-to-left; experimental; PMID:18388461)
- Lactobacillus gasseri (strain ATCC 33323 / DSM 20243 / BCRC 14619 / CIP 102991 / JCM 1131 / KCTC 3163 / NCIMB 11718 / NCTC 13722 / AM63): bsh, Conjugated bile acid hydrolase (A0A805Z5R7; physiological direction right-to-left; experimental; PMID:34066735)
- Bifidobacterium animalis subsp. lactis (strain AD011): bsh, Bile salt hydrolase/transferase (B8DUI5; physiological direction right-to-left; by similarity)

Literature: PMID:10831430, PMID:7618863
